Reaction: Phosphoenolpyruvate + Shikimate 3-phosphate <-> Phosphate + 5-O-(1-Carboxyvinyl)-3-phosphoshikimate (SABIO-RK)
Pathways: Biosynthesis of amino acids; Biosynthesis of secondary metabolites; Metabolic pathways; Phenylalanine, tyrosine and tryptophan biosynthesis
KEGG Reaction: R03460
MetaNetX Reaction: MNXR103226
Rhea Reaction: 21259
MetaCyc Reaction: 2.5.1.19-RXN

Bacillus subtilis: 3-phosphoshikimate 1-carboxyvinyltransferase (EC 2.5.1.19).
  - Shikimate 3-phosphate + Phosphoenolpyruvate => 5-O-(1-Carboxyvinyl)-3-phosphoshikimate + Phosphate; rate law Inhibition; recombinant; pH 7.2, 37 °C; Ki(Glyphosate) 6e-05 M
  - Phosphoenolpyruvate + Shikimate 3-phosphate => 5-O-(1-Carboxyvinyl)-3-phosphoshikimate + Phosphate; rate law Hill cooperative inhibition; recombinant; pH 7.2, 37 °C; concentration(Shikimate 3-phosphate) 0.0002 M, Hill coefficient(Phosphoenolpyruvate) 1.1 to 1.6, concentration(Glyphosate) 0 to 0.0375 M, concentration(Phosphoenolpyruvate) 0 to 0.002 M
Bacillus subtilis: 3-phosphoshikimate 1-carboxyvinyltransferase (EC 2.5.1.19), aroA (P20691). Source: 5-Enolpyruvylshikimate-3-phosphate synthase of Bacillus subtilis is an allosteric enzyme. Analysis of Arg24-->Asp, Pro105-->Ser and His385-->Lys mutations suggests a hidden phosphoenolpyruvate-binding site (PMID 7744055).
  - Phosphoenolpyruvate + Shikimate 3-phosphate => Phosphate + 5-O-(1-Carboxyvinyl)-3-phosphoshikimate; rate law Michaelis-Menten; recombinant; pH 7.2, 37 °C; Km(Phosphoenolpyruvate) 9e-05 M
  - Phosphoenolpyruvate + Shikimate 3-phosphate => Phosphate + 5-O-(1-Carboxyvinyl)-3-phosphoshikimate; rate law Michaelis-Menten; recombinant; pH 7.2, 37 °C; Km(Shikimate 3-phosphate) 0.00033 M
  - Phosphoenolpyruvate + Shikimate 3-phosphate => Phosphate + 5-O-(1-Carboxyvinyl)-3-phosphoshikimate; inhibited by Glyphosate
  - Phosphoenolpyruvate + Shikimate 3-phosphate => 5-O-(1-Carboxyvinyl)-3-phosphoshikimate + Phosphate; inhibited by Glyphosate
  - Shikimate 3-phosphate + Phosphoenolpyruvate => 5-O-(1-Carboxyvinyl)-3-phosphoshikimate + Phosphate
Escherichia coli: 3-phosphoshikimate 1-carboxyvinyltransferase (EC 2.5.1.19).
  - Phosphate + 5-O-(1-Carboxyvinyl)-3-phosphoshikimate => Phosphoenolpyruvate + Shikimate 3-phosphate; recombinant; pH 7, 25 °C; Km(Phosphate) 0.005 ± 0.002 M, concentration(Phosphate) 0 to 0.1 M, Km(5-O-(1-Carboxyvinyl)-3-phosphoshikimate) 1e-05 ± 5e-06 M, concentration(5-O-(1-Carboxyvinyl)-3-phosphoshikimate) 0 to 5e-05 M
  - Shikimate 3-phosphate + Phosphoenolpyruvate => 5-O-(1-Carboxyvinyl)-3-phosphoshikimate + Phosphate; rate law Competitive inhibition; recombinant; pH 7, 25 °C; Ki(Glyphosate) 1.3e-07 ± 5e-08 M, concentration(Glyphosate) 5e-07 M
Escherichia coli: 3-phosphoshikimate 1-carboxyvinyltransferase (EC 2.5.1.19), aroA (P0A6D3). Source: Catalytic residues and an electrostatic sandwich that promote enolpyruvyl shikimate 3-phosphate synthase (AroA) catalysis (PMID 19271774).
  - Phosphoenolpyruvate + Shikimate 3-phosphate => Phosphate + 5-O-(1-Carboxyvinyl)-3-phosphoshikimate; rate law Random sequential; recombinant; pH 7.5, 25 °C; kcat 32 ± 1 s^-1, concentration(Phosphoenolpyruvate) 0.008 M, kcat/Km(Shikimate 3-phosphate) 1.8e+06 ± 4e+05 M^-1 s^-1, kcat/Km(Phosphoenolpyruvate) 8e+05 ± 2e+05 M^-1 s^-1, Km(Phosphate) 4e-05 ± 9e-06 M, concentration(Shikimate 3-phosphate) 0.003 M, Km(Shikimate 3-phosphate) 1.8e-05 ± 4e-06 M
  - Phosphoenolpyruvate + Shikimate 3-phosphate => 5-O-(1-Carboxyvinyl)-3-phosphoshikimate + Phosphate; rate law Random sequential; recombinant; pH 7.5, 25 °C; Km(Phosphoenolpyruvate) 0.00015 ± 3e-05 M, Km(Shikimate 3-phosphate) 0.00011 ± 2e-05 M, kcat 13 ± 1 s^-1, kcat/Km(Phosphoenolpyruvate) 9e+04 ± 1e+04 M^-1 s^-1, concentration(Shikimate 3-phosphate) 0.003 M, kcat/Km(Shikimate 3-phosphate) 1.5e+05 ± 2e+04 M^-1 s^-1, concentration(Phosphoenolpyruvate) 0.008 M
  - Phosphoenolpyruvate + Shikimate 3-phosphate => 5-O-(1-Carboxyvinyl)-3-phosphoshikimate + Phosphate; rate law Random sequential; recombinant; pH 7.5, 25 °C; Km(Shikimate 3-phosphate) 0.00014 ± 2e-05 M, kcat/Km(Phosphoenolpyruvate) 8.6e+04 ± 8000 M^-1 s^-1, Km(Phosphoenolpyruvate) 0.00016 ± 2e-05 M, concentration(Shikimate 3-phosphate) 0.003 M, kcat/Km(Shikimate 3-phosphate) 9.6e+04 ± 9000 M^-1 s^-1, kcat 14 ± 1 s^-1, concentration(Phosphoenolpyruvate) 0.008 M
  - Phosphoenolpyruvate + Shikimate 3-phosphate => Phosphate + 5-O-(1-Carboxyvinyl)-3-phosphoshikimate
  - Shikimate 3-phosphate + Phosphoenolpyruvate => 5-O-(1-Carboxyvinyl)-3-phosphoshikimate + Phosphate
  - Phosphoenolpyruvate + Shikimate 3-phosphate => 5-O-(1-Carboxyvinyl)-3-phosphoshikimate + Phosphate
  - Shikimate 3-phosphate + Phosphoenolpyruvate => Phosphate + 5-O-(1-Carboxyvinyl)-3-phosphoshikimate
Escherichia coli: 3-phosphoshikimate 1-carboxyvinyltransferase (EC 2.5.1.19), aroA (P0A6D3). Source: The purification of 5-enolpyruvylshikimate 3-phosphate synthase from an overproducing strain of Escherichia coli (PMID 6229418).
  - Shikimate 3-phosphate + Phosphoenolpyruvate => Phosphate + 5-O-(1-Carboxyvinyl)-3-phosphoshikimate; pH 7, 25 °C; concentration(Shikimate 3-phosphate) 0.0002 M, Km(Phosphoenolpyruvate) 1.5e-05 M
  - Phosphoenolpyruvate + Shikimate 3-phosphate => 5-O-(1-Carboxyvinyl)-3-phosphoshikimate + Phosphate; pH 7, 25 °C; Km(Shikimate 3-phosphate) 3.5e-06 M, concentration(Phosphoenolpyruvate) 0.0005 M
  - Phosphate + 5-O-(1-Carboxyvinyl)-3-phosphoshikimate => Phosphoenolpyruvate + Shikimate 3-phosphate; pH 7, 25 °C; concentration(5-O-(1-Carboxyvinyl)-3-phosphoshikimate) 5e-05 M, Km(Phosphate) 0.0025 M
  - Phosphoenolpyruvate + Shikimate 3-phosphate => 5-O-(1-Carboxyvinyl)-3-phosphoshikimate + Phosphate; inhibited by Glyphosate; rate law Competitive inhibition; pH 7, 25 °C; Ki(Glyphosate) 1e-06 M, concentration(Shikimate 3-phosphate) 0.0002 M
  - Shikimate 3-phosphate + Phosphoenolpyruvate => 5-O-(1-Carboxyvinyl)-3-phosphoshikimate + Phosphate; recombinant; pH 7, 25 °C; concentration(Shikimate 3-phosphate) 0.0002 M, Km(Phosphoenolpyruvate) 1.6e-05 M
  - Shikimate 3-phosphate + Phosphoenolpyruvate => 5-O-(1-Carboxyvinyl)-3-phosphoshikimate + Phosphate; recombinant; pH 7, 25 °C; Km(Shikimate 3-phosphate) 2.5e-06 M, concentration(Phosphoenolpyruvate) 0.0002 M
  - 5-O-(1-Carboxyvinyl)-3-phosphoshikimate + Phosphate => Phosphoenolpyruvate + Shikimate 3-phosphate; recombinant; pH 7, 25 °C; Km(Phosphate) 0.0025 M, concentration(5-O-(1-Carboxyvinyl)-3-phosphoshikimate) 5e-05 M
  - 5-O-(1-Carboxyvinyl)-3-phosphoshikimate + Phosphate => Phosphoenolpyruvate + Shikimate 3-phosphate; recombinant; pH 7, 25 °C; concentration(Phosphate) 0.05 M, Km(5-O-(1-Carboxyvinyl)-3-phosphoshikimate) 3e-06 M
  - Shikimate 3-phosphate + Phosphoenolpyruvate => Phosphate + 5-O-(1-Carboxyvinyl)-3-phosphoshikimate; inhibited by Glyphosate; rate law Competitive inhibition; recombinant; pH 7, 25 °C; concentration(Shikimate 3-phosphate) 0.0002 M, Ki(Glyphosate) 9e-07 M
Escherichia coli: 3-phosphoshikimate 1-carboxyvinyltransferase (EC 2.5.1.19), aroA (P0A6D3). Source: Site-Directed Mutagenesis of Putative Active Site Residues of 5-Enolpyruvylshikimate-3-phosphate Synthase (PMID 9890910).
  - Shikimate 3-phosphate + Phosphoenolpyruvate => Phosphate + 5-O-(1-Carboxyvinyl)-3-phosphoshikimate; recombinant; pH 7, 25 °C; concentration(Shikimate 3-phosphate) 0 to 0.00025 M, Km(Phosphoenolpyruvate) 1.3e-05 ± 4e-06 M, concentration(Phosphoenolpyruvate) 0 to 0.0005 M, Km(Shikimate 3-phosphate) 8e-06 ± 4e-06 M
  - 5-O-(1-Carboxyvinyl)-3-phosphoshikimate + Phosphate => Shikimate 3-phosphate + Phosphoenolpyruvate
  - Shikimate 3-phosphate + Phosphoenolpyruvate => Phosphate + 5-O-(1-Carboxyvinyl)-3-phosphoshikimate; inhibited by Glyphosate
Streptococcus pneumoniae: 3-phosphoshikimate 1-carboxyvinyltransferase (EC 2.5.1.19), aroA (Q9S400). Source: Characterization of Streptococcus pneumoniae 5-enolpyruvylshikimate 3-phosphate synthase and its activation by univalent cations (PMID 10601870).
  - Shikimate 3-phosphate + Phosphoenolpyruvate => 5-O-(1-Carboxyvinyl)-3-phosphoshikimate + Phosphate; activated by NH4Cl; rate law Michaelis-Menten; recombinant; pH 7, 25 °C; concentration(Phosphoenolpyruvate) 1e-05 to 0.0005 M, concentration(NH4Cl) 0.001 M, Km(Phosphoenolpyruvate) 0.0001 M, concentration(Shikimate 3-phosphate) 0.001 M, kcat 2.1 s^-1, concentration(unknown compound) 0.0025 mg/ml
  - Phosphoenolpyruvate + Shikimate 3-phosphate => 5-O-(1-Carboxyvinyl)-3-phosphoshikimate + Phosphate; activated by NH4+; rate law Michaelis-Menten; recombinant; pH 7, 25 °C; concentration(Phosphoenolpyruvate) 1e-05 to 0.0005 M, concentration(Shikimate 3-phosphate) 0.001 M, kcat 2.8 s^-1, concentration(NH4+) 0.01 M, concentration(unknown compound) 0.0025 mg/ml, Km(Phosphoenolpyruvate) 9.1e-05 M
  - Shikimate 3-phosphate + Phosphoenolpyruvate => Phosphate + 5-O-(1-Carboxyvinyl)-3-phosphoshikimate; activated by NH4+; rate law Michaelis-Menten; recombinant; pH 7, 25 °C; concentration(Phosphoenolpyruvate) 1e-05 to 0.0005 M, concentration(unknown compound) 0.0025 mg/ml, concentration(Shikimate 3-phosphate) 0.001 M, concentration(NH4+) 0.1 M, Km(Phosphoenolpyruvate) 2.2e-05 M, kcat 3 s^-1
  - Shikimate 3-phosphate + Phosphoenolpyruvate => Phosphate + 5-O-(1-Carboxyvinyl)-3-phosphoshikimate; activated by NH4+, K+; rate law Michaelis-Menten; recombinant; pH 7, 25 °C; concentration(unknown compound) 0.0025 mg/ml, kcat 12.8 s^-1, concentration(NH4+) 0.001 M, concentration(K+) 0.1 M, concentration(Shikimate 3-phosphate) 0.001 M, concentration(Phosphoenolpyruvate) 1e-05 to 0.0005 M, Km(Phosphoenolpyruvate) 2.3e-05 M
  - Phosphoenolpyruvate + Shikimate 3-phosphate => Phosphate + 5-O-(1-Carboxyvinyl)-3-phosphoshikimate; activated by K+, NH4+; rate law Michaelis-Menten; recombinant; pH 7, 25 °C; kcat 7.6 s^-1, concentration(Shikimate 3-phosphate) 0.001 M, concentration(unknown compound) 0.0025 mg/ml, concentration(NH4+) 0.001 M, Km(Phosphoenolpyruvate) 2.8e-05 M, concentration(Phosphoenolpyruvate) 1e-05 to 0.0005 M, concentration(K+) 0.075 M
  - Shikimate 3-phosphate + Phosphoenolpyruvate => Phosphate + 5-O-(1-Carboxyvinyl)-3-phosphoshikimate; activated by NH4+, K+; rate law Michaelis-Menten; recombinant; pH 7, 25 °C; kcat 6.5 s^-1, Km(Phosphoenolpyruvate) 4.7e-05 M, concentration(K+) 0.05 M, concentration(unknown compound) 0.0025 mg/ml, concentration(Phosphoenolpyruvate) 1e-05 to 0.0005 M, concentration(Shikimate 3-phosphate) 0.001 M, concentration(NH4+) 0.001 M
  - Shikimate 3-phosphate + Phosphoenolpyruvate => Phosphate + 5-O-(1-Carboxyvinyl)-3-phosphoshikimate; activated by K+, NH4+; rate law Michaelis-Menten; recombinant; pH 7, 25 °C; concentration(NH4+) 0.001 M, concentration(Phosphoenolpyruvate) 1e-05 to 0.0005 M, concentration(Shikimate 3-phosphate) 0.001 M, Km(Phosphoenolpyruvate) 8.5e-05 M, concentration(K+) 0.01 M, concentration(unknown compound) 0.0025 mg/ml, kcat 2 s^-1
  - Phosphoenolpyruvate + Shikimate 3-phosphate => Phosphate + 5-O-(1-Carboxyvinyl)-3-phosphoshikimate; activated by NH4+; inhibited by Glyphosate; rate law Competitive inhibition; recombinant; pH 7, 25 °C; concentration(Glyphosate) 2.5e-07 to 0.0004 M, concentration(Shikimate 3-phosphate) 0.001 M, concentration(Phosphoenolpyruvate) 1e-05 to 0.0005 M, Ki(Glyphosate) 0.000185 M, concentration(NH4+) 0.001 M
  - Shikimate 3-phosphate + Phosphoenolpyruvate => Phosphate + 5-O-(1-Carboxyvinyl)-3-phosphoshikimate; activated by NH4+; inhibited by Glyphosate; rate law Competitive inhibition; recombinant; pH 7, 25 °C; Ki(Glyphosate) 6e-06 M, concentration(Glyphosate) 2.5e-07 to 0.0004 M, concentration(Shikimate 3-phosphate) 0.001 M, concentration(Phosphoenolpyruvate) 1e-05 to 0.0005 M, concentration(NH4+) 0.01 M
  - Shikimate 3-phosphate + Phosphoenolpyruvate => 5-O-(1-Carboxyvinyl)-3-phosphoshikimate + Phosphate; activated by NH4+; inhibited by Glyphosate; rate law Competitive inhibition; recombinant; pH 7, 25 °C; concentration(Shikimate 3-phosphate) 0.001 M, Ki(Glyphosate) 3e-07 M, concentration(Phosphoenolpyruvate) 1e-05 to 0.0005 M, concentration(NH4+) 0.1 M, concentration(Glyphosate) 2.5e-07 to 0.0004 M
  - Shikimate 3-phosphate + Phosphoenolpyruvate => Phosphate + 5-O-(1-Carboxyvinyl)-3-phosphoshikimate; activated by NH4+, K+; inhibited by Glyphosate; rate law Competitive inhibition; recombinant; pH 7, 25 °C; concentration(Shikimate 3-phosphate) 0.001 M, concentration(NH4+) 0.001 M, concentration(Phosphoenolpyruvate) 1e-05 to 0.0005 M, concentration(Glyphosate) 2.5e-07 to 0.0004 M, concentration(K+) 0.1 M, Ki(Glyphosate) 5e-06 M
  - Shikimate 3-phosphate + Phosphoenolpyruvate => Phosphate + 5-O-(1-Carboxyvinyl)-3-phosphoshikimate; activated by NH4+, K+; inhibited by Glyphosate; rate law Competitive inhibition; recombinant; pH 7, 25 °C; concentration(Glyphosate) 2.5e-07 to 0.0004 M, concentration(Shikimate 3-phosphate) 0.001 M, concentration(K+) 0.05 M, concentration(Phosphoenolpyruvate) 1e-05 to 0.0005 M, Ki(Glyphosate) 2.1e-05 M, concentration(NH4+) 0.001 M
  - Shikimate 3-phosphate + Phosphoenolpyruvate => 5-O-(1-Carboxyvinyl)-3-phosphoshikimate + Phosphate; activated by NH4+, K+; inhibited by Glyphosate; rate law Competitive inhibition; recombinant; pH 7, 25 °C; concentration(Glyphosate) 2.5e-07 to 0.0004 M, concentration(Shikimate 3-phosphate) 0.001 M, Ki(Glyphosate) 9.8e-05 M, concentration(NH4+) 0.001 M, concentration(K+) 0.01 M, concentration(Phosphoenolpyruvate) 1e-05 to 0.0005 M
  - Shikimate 3-phosphate + Phosphoenolpyruvate => 5-O-(1-Carboxyvinyl)-3-phosphoshikimate + Phosphate; activated by NH4+; rate law Michaelis-Menten; recombinant; pH 7, 25 °C; Km(Shikimate 3-phosphate) 0.000145 M, kcat 2.1 s^-1, concentration(NH4+) 0.001 M, concentration(Shikimate 3-phosphate) 1e-05 to 0.0005 M, concentration(Phosphoenolpyruvate) 0.001 M, concentration(unknown compound) 0.0025 mg/ml
  - Shikimate 3-phosphate + Phosphoenolpyruvate => 5-O-(1-Carboxyvinyl)-3-phosphoshikimate + Phosphate; activated by NH4+; rate law Michaelis-Menten; recombinant; pH 7, 25 °C; concentration(Shikimate 3-phosphate) 1e-05 to 0.0005 M, kcat 2.8 s^-1, Km(Shikimate 3-phosphate) 0.000118 M, concentration(NH4+) 0.01 M, concentration(Phosphoenolpyruvate) 0.001 M, concentration(unknown compound) 0.0025 mg/ml
  - Shikimate 3-phosphate + Phosphoenolpyruvate => Phosphate + 5-O-(1-Carboxyvinyl)-3-phosphoshikimate; activated by NH4+; rate law Michaelis-Menten; recombinant; pH 7, 25 °C; concentration(unknown compound) 0.0025 mg/ml, concentration(NH4+) 0.1 M, kcat 3 s^-1, concentration(Phosphoenolpyruvate) 0.001 M, Km(Shikimate 3-phosphate) 3.1e-05 M, concentration(Shikimate 3-phosphate) 1e-05 to 0.0005 M
  - Phosphoenolpyruvate + Shikimate 3-phosphate => Phosphate + 5-O-(1-Carboxyvinyl)-3-phosphoshikimate; activated by NH4+, K+; rate law Michaelis-Menten; recombinant; pH 7, 25 °C; concentration(Shikimate 3-phosphate) 1e-05 to 0.0005 M, concentration(K+) 0.1 M, concentration(Phosphoenolpyruvate) 0.001 M, kcat 12.8 s^-1, concentration(NH4+) 0.001 M, Km(Shikimate 3-phosphate) 0.000109 M, concentration(unknown compound) 0.0025 mg/ml
  - Shikimate 3-phosphate + Phosphoenolpyruvate => Phosphate + 5-O-(1-Carboxyvinyl)-3-phosphoshikimate; activated by NH4+, K+; rate law Michaelis-Menten; recombinant; pH 7, 25 °C; concentration(Shikimate 3-phosphate) 1e-05 to 0.0005 M, concentration(NH4+) 0.001 M, Km(Shikimate 3-phosphate) 6e-05 M, concentration(unknown compound) 0.0025 mg/ml, concentration(Phosphoenolpyruvate) 0.001 M, kcat 7.6 s^-1, concentration(K+) 0.075 M
  - Shikimate 3-phosphate + Phosphoenolpyruvate => Phosphate + 5-O-(1-Carboxyvinyl)-3-phosphoshikimate; activated by NH4+, K+; rate law Michaelis-Menten; recombinant; pH 7, 25 °C; kcat 6.5 s^-1, Km(Shikimate 3-phosphate) 2.9e-05 M, concentration(unknown compound) 0.0025 mg/ml, concentration(Shikimate 3-phosphate) 1e-05 to 0.0005 M, concentration(NH4+) 0.001 M, concentration(K+) 0.05 M, concentration(Phosphoenolpyruvate) 0.001 M
  - Phosphoenolpyruvate + Shikimate 3-phosphate => Phosphate + 5-O-(1-Carboxyvinyl)-3-phosphoshikimate; activated by NH4+, K+; rate law Michaelis-Menten; recombinant; pH 7, 25 °C; Km(Shikimate 3-phosphate) 4.9e-05 M, concentration(NH4+) 0.001 M, concentration(unknown compound) 0.0025 mg/ml, concentration(K+) 0.01 M, kcat 2 s^-1, concentration(Shikimate 3-phosphate) 1e-05 to 0.0005 M, concentration(Phosphoenolpyruvate) 0.001 M
  - Phosphate + 5-O-(1-Carboxyvinyl)-3-phosphoshikimate => Shikimate 3-phosphate + Phosphoenolpyruvate; activated by K+; rate law Michaelis-Menten; recombinant; pH 7, 25 °C; kcat 0.23 s^-1, concentration(5-O-(1-Carboxyvinyl)-3-phosphoshikimate) 5e-06 to 5e-05 M, concentration(Phosphate) 0.01 M, Km(5-O-(1-Carboxyvinyl)-3-phosphoshikimate) 1.95e-06 M, concentration(K+) 0.05 M, concentration(unknown compound) 0.005 mg/ml
  - 5-O-(1-Carboxyvinyl)-3-phosphoshikimate + Phosphate => Shikimate 3-phosphate + Phosphoenolpyruvate; activated by K+; rate law Michaelis-Menten; recombinant; pH 7, 25 °C; concentration(5-O-(1-Carboxyvinyl)-3-phosphoshikimate) 5e-05 M, concentration(K+) 0.05 M, concentration(unknown compound) 0.005 mg/ml, concentration(Phosphate) 0.00025 to 0.002 M, kcat 0.22 s^-1, Km(Phosphate) 0.000343 M